Organism: Homo sapiens
Source: CollecTRI2 (part 2 of 2)
Regulator class: DNA-binding transcription factor
Content: signed links from curated resources and from text mining of abstracts (ExTRI2); counts in brackets are statements of an increase or a decrease

Repressed targets, continued:
- CD19: ExTRI2; PMID 19458628
- CD4: ExTRI2, GEREDB, NTNU Curated (4 up, 23 down); PMID 16314494, 18039856, 15034051, 19689732, 19180471, 24792354, 12796513, 24651404 and 6 more
- CD40LG: ExTRI2; PMID 23250858
- CDK6: ExTRI2 (1 up, 1 down); PMID 37922452, 30569130
- CDKN1A: ExTRI2, GEREDB, NTNU Curated (8 up, 9 down); PMID 10617663, 23487742, 17284535, 16867868, 18790797, 15728845, 20506188, 20308320 and 6 more
- CDKN1B: ExTRI2, NTNU Curated (2 up, 1 down); PMID 23487742, 16741927
- CDKN1C (cyclin dependent kinase inhibitor 1C): ExTRI2, NTNU Curated (2 up, 2 down); PMID 23487742, 30792202
- CDKN2A: ExTRI2, SIGNOR, NTNU Curated, Pavlidis2021 (5 up, 5 down); PMID 12091906, 12732181, 21757616, 28823253, 21624810
- CEBPA: ExTRI2, NTNU Curated, Pavlidis2021 (15 up, 27 down); PMID 22451420, 11283671, 23673926, 28299657, 17894555, 30476680, 33476325, 22261333 and 20 more
- CEBPB (CCAAT enhancer binding protein beta): ExTRI2 (0 up, 2 down); PMID 36158200, 28443460, 33609515
- CEBPZ: ExTRI2; PMID 15705784
- CFLAR: ExTRI2; PMID 30569130
- CHIA: ExTRI2; PMID 37530929
- CLDN5 (claudin 5): ExTRI2, Pavlidis2021 (1 up, 2 down); PMID 25452107
- CSF2RA: ExTRI2 (1 up, 1 down); PMID 21518930
- CSNK1A1: ExTRI2; PMID 26984280
- CTSG: ExTRI2 (2 up, 6 down); PMID 22641217, 31826021, 11986950, 16652140
- CXCL3: ExTRI2 (0 up, 2 down); PMID 36647589
- CXCR4: ExTRI2 (1 up, 1 down); PMID 37922452, 36473282
- DBN1: ExTRI2; PMID 21497902
- DCTN6: ExTRI2 (0 up, 2 down); PMID 23487742, 16741927
- DNTT: ExTRI2 (1 up, 1 down); PMID 22689681, 22753902
- E2F1: ExTRI2; PMID 28926105
- EBF1: ExTRI2 (3 up, 1 down); PMID 22665574
- EGR1: ExTRI2 (1 up, 1 down); PMID 24314118
- EGR2: ExTRI2; PMID 34810221
- ELANE: ExTRI2, TRRUST, SIGNOR (2 up, 1 down); PMID 16247445, 14594802, 34076894, 9710117, 31826021
- ELF4: ExTRI2; PMID 16581786
- ERG: ExTRI2; PMID 26542308
- ESR1: ExTRI2; PMID 35511868
- ETS2 (ETS proto-oncogene 2, transcription factor): ExTRI2; PMID 19666867
- ETV6: ExTRI2 (1 up, 1 down); PMID 15328172, 9864173, 34336858
- EYA4 (EYA transcriptional coactivator and phosphatase 4): ExTRI2, Pavlidis2021 (0 up, 2 down); PMID 27231175
- F2R: ExTRI2; PMID 27819671
- FABP4 (fatty acid binding protein 4): ExTRI2; PMID 34169072
- FABP7: ExTRI2 (1 up, 1 down); PMID 18171930
- FADD: ExTRI2; PMID 23250858
- FLI1: ExTRI2; PMID 25911237
- FLOT1: ExTRI2 (0 up, 2 down); PMID 37961544
- FOSL2 (FOS like 2, AP-1 transcription factor subunit): ExTRI2 (0 up, 2 down); PMID 34810221, 28443460
- FOXO1: ExTRI2 (1 up, 1 down); PMID 26350416, 21873240
- FPGS: ExTRI2; PMID 20538338
- GADD45A: ExTRI2, NTNU Curated (2 up, 1 down); PMID 21836608
- GART: ExTRI2; PMID 15142881
- GATA1: ExTRI2 (1 up, 3 down); PMID 18250229, 15705784, 16540647, 17244685
- GATA2 (GATA binding protein 2): ExTRI2; PMID 34492681, 25286696
- GATA3: ExTRI2, NTNU Curated (0 up, 5 down); PMID 12835475
- GSK3B: ExTRI2; PMID 32024815
- GZMB: ExTRI2, NTNU Curated (0 up, 2 down); PMID 17325341
- HES1 (hes family bHLH transcription factor 1): ExTRI2; PMID 21906677
- HIF1A: ExTRI2; PMID 30139811
- HLTF: ExTRI2; PMID 26802049
- HOPX: ExTRI2; PMID 22689681
- HPRT1: ExTRI2; PMID 15142881
- HTR2B: ExTRI2; PMID 30347896, 31002821
- ID1: ExTRI2 (0 up, 3 down); PMID 31640815
- ID2: ExTRI2; PMID 30569130
- IFITM3: ExTRI2 (0 up, 2 down); PMID 37961544
- IFNB1: ExTRI2 (2 up, 1 down); PMID 31990997, 35248104
- IGFBP3: ExTRI2, GEREDB, Pavlidis2021 (0 up, 7 down); PMID 15592512, 28807942
- IGFBP7: ExTRI2; PMID 22261333, 16652140
- IKZF1: ExTRI2; PMID 30569130
- IL23A: ExTRI2; PMID 21757616
- IL3: ExTRI2, TRRUST, TFactS, CytReg, NTNU Curated, DoRothEA_A (3 up, 20 down); PMID 15735013, 8180380, 9036972, 20506188, 10023677, 11997340, 24300456, 23321683 and 5 more
- IL4: ExTRI2, CytReg, GEREDB (1 up, 2 down); PMID 17195845, 19689732, 12835475
- IRF3: ExTRI2; PMID 35248104, 25893288
- IRF8: ExTRI2; PMID 19666867
- ITGAL: ExTRI2 (1 up, 1 down); PMID 12855590
- ITGB2: ExTRI2, TRRUST, DoRothEA_A; PMID 12855590
- JAM3 (junctional adhesion molecule 3): ExTRI2; PMID 27076172
- JMJD6: ExTRI2; PMID 30569130
- KDR: ExTRI2, GEREDB (0 up, 4 down); PMID 15928041
- KLF1: ExTRI2 (1 up, 2 down); PMID 30309654, 25911237, 18250229
- KLF2: ExTRI2 (1 up, 1 down); PMID 26350416, 34551306
- KRT10: ExTRI2 (1 up, 3 down); PMID 36077435, 33865911
- LAMP2: ExTRI2 (0 up, 2 down); PMID 37961544
- LAT2 (linker for activation of T cells family member 2): ExTRI2, NTNU Curated (1 up, 8 down); PMID 24586690, 21577204, 24456692, 21488857, 15489901
- LGR5: ExTRI2; PMID 34931296, 30026553
- LITAF: ExTRI2 (3 up, 1 down); PMID 21836606
- LRRC15: ExTRI2 (0 up, 3 down); PMID 36625319
- LYZ: ExTRI2, NTNU Curated (0 up, 6 down); PMID 17000900, 16652140
- MAD2L1: ExTRI2, TRRUST, DoRothEA_A (1 up, 3 down); PMID 20190817, 30569130
- MALAT1: ExTRI2; PMID 27514584
- MAPK8: ExTRI2; PMID 15156182
- MEF2C: ExTRI2; PMID 38045385
- MEIS1: ExTRI2 (0 up, 2 down); PMID 15103390, 30709863
- MIR17HG: ExTRI2 (1 up, 1 down); PMID 32579960
- MIR181A1: ExTRI2; PMID 26580398
- MIR193A: ExTRI2; PMID 23223432
- MIR223: ExTRI2 (0 up, 6 down); PMID 17996649, 24332853, 18416028, 25612891, 22753902, 23484694
- MIR378A: ExTRI2; PMID 26749280
- MIR9-1: ExTRI2 (1 up, 1 down); PMID 27770540
- MMP13: ExTRI2, TFactS (1 up, 1 down); PMID 36636224, 34891040, 36307389
- MNAT1: ExTRI2; PMID 17058450
- MRGPRD: ExTRI2 (0 up, 2 down); PMID 18171930, 25834056
- MS4A3: ExTRI2; PMID 16652140
- MXI1: ExTRI2; PMID 31754093
- MYH10: ExTRI2, TRRUST (0 up, 5 down); PMID 22395608, 22898599, 22677128
- NEAT1: ExTRI2; PMID 27514584
- NF1 (neurofibromin 1): ExTRI2, TRRUST (1 up, 2 down); PMID 15988004
- NLRP12: ExTRI2; PMID 36719379
- NOTCH4: ExTRI2; PMID 29101237
- NUCB2: ExTRI2, NTNU Curated (0 up, 2 down); PMID 20030931
- OCLN: ExTRI2, Pavlidis2021 (2 up, 2 down); PMID 25452107, 34077824
- OGG1: ExTRI2; PMID 20023702
- PAICS (phosphoribosylaminoimidazole carboxylase and phosphoribosylaminoimidazolesuccinocarboxamide synthase): ExTRI2; PMID 15142881
- PCDH7: ExTRI2; PMID 27076172
- PF4: ExTRI2, TRRUST, GEREDB, Pavlidis2021 (5 up, 3 down); PMID 21129147, 17150917, 23848403, 31838946
- PIF1: ExTRI2 (1 up, 1 down); PMID 36085167
- PKM: ExTRI2; PMID 28092997
- PLXNC1: ExTRI2; PMID 27076172
- PPARG: ExTRI2 (0 up, 2 down); PMID 33476325, 34169072
- PPARGC1B: ExTRI2; PMID 26749280
- PRDM1: ExTRI2; PMID 19666867
- PTK2: ExTRI2 (1 up, 1 down); PMID 36788336
- PTPA: ExTRI2; PMID 28903318
- PTPRC: ExTRI2 (0 up, 2 down); PMID 23812420, 23582033
- RAB11A: ExTRI2; PMID 37961544
- RBPJ: ExTRI2 (0 up, 2 down); PMID 34810221
- RETNLB: ExTRI2; PMID 37530929
- RNASE2: ExTRI2; PMID 16652140
- RPP14: ExTRI2 (1 up, 7 down); PMID 23673926, 12091906, 15556282, 16162359
- RUNX1T1: ExTRI2 (6 up, 6 down); PMID 20487545, 27851970, 19175988, 20184933, 34958111, 21634121, 29052866, 33531067 and 8 more
- RUNX3: ExTRI2 (0 up, 3 down); PMID 18663147, 25861270, 19666867, 29296785
- SELP: ExTRI2; PMID 23717578, 36661340, 27076172
- SELPLG: ExTRI2; PMID 25867177
- SERPINB13: ExTRI2, NTNU Curated, Pavlidis2021 (0 up, 6 down); PMID 21723253
- SFRP1: ExTRI2; PMID 22031861
- SGPP1 (sphingosine-1-phosphate phosphatase 1): ExTRI2; PMID 27869314
- SKP2: ExTRI2; PMID 23250858
- SLA (Src like adaptor): ExTRI2; PMID 16652140
- SLC22A17: ExTRI2, NTNU Curated, Pavlidis2021 (0 up, 3 down); PMID 19229297
- SLC22A4: ExTRI2, TRRUST; PMID 15184985, 17142562, 18328148, 16652416, 14608356
- SLTM: ExTRI2; PMID 20844136
- SOCS3: ExTRI2, Pavlidis2021 (0 up, 4 down); PMID 23034403, 35591830
- SOCS4: ExTRI2, Pavlidis2021 (0 up, 4 down); PMID 23034403, 35591830
- SPARC: ExTRI2; PMID 31352078
- SPI1: ExTRI2, TRRUST, GOA, SIGNOR, GEREDB, NTNU Curated, Pavlidis2021, DoRothEA_A (19 up, 16 down); PMID 12576332, 18316480, 20972335, 23817177, 24037986, 17994017, 34180951, 31431533 and 14 more
- SPIB: ExTRI2 (0 up, 2 down); PMID 30986496, 23704093
- STAT1: ExTRI2; PMID 35248104
- SYMPK: TRRUST; PMID 19328795
- TEK: ExTRI2 (1 up, 1 down); PMID 20697343, 27076172
- TFF1 (trefoil factor 1): ExTRI2 (0 up, 6 down); PMID 30655324, 35114215, 37437926
- TFRC: ExTRI2; PMID 37530929
- TGFBR1: ExTRI2; PMID 37023527
- TGM2: ExTRI2; PMID 37530929
- THAP10: ExTRI2 (1 up, 2 down); PMID 28539478
- TIMP1: ExTRI2, TRRUST, GEREDB, NTNU Curated (0 up, 2 down); PMID 15051730
- TJP1: ExTRI2, Pavlidis2021 (2 up, 3 down); PMID 25452107, 34077824
- TNF: ExTRI2 (1 up, 2 down); PMID 35740337, 33894177, 32208490, 30249397
- TNFSF10: ExTRI2, CytReg (5 up, 3 down); PMID 23492767, 34958111
- TRBV20OR9-2: ExTRI2 (1 up, 1 down); PMID 15699141, 9751710
- UBXN8: ExTRI2 (1 up, 1 down); PMID 34921223
- USP18: ExTRI2; PMID 15342634, 10777664
- VEGFA (vascular endothelial growth factor A): ExTRI2, TRRUST, GEREDB (3 up, 13 down); PMID 21447743, 17684492, 31289995, 32805486, 36925052, 28012022
- WDR83: ExTRI2; PMID 17058450
- WT1: ExTRI2 (0 up, 2 down); PMID 31257540, 10422290, 16468240
- YAP1: ExTRI2 (2 up, 1 down); PMID 36307389, 33061847
- YTHDF2: ExTRI2; PMID 33958724
- ZBTB18: ExTRI2; PMID 28443460
- ZBTB7B: ExTRI2 (1 up, 1 down); PMID 26254341, 22370763
- ZEB1: ExTRI2; PMID 30082484
- ZNF423: ExTRI2; PMID 24081948

Targets with no sign in the literature, given a positive sign by the database's default rules (130):
- SOST (sclerostin): ExTRI2; PMID 27154028
- MIR1202 (microRNA 1202): ExTRI2; PMID 27667292
- COL5A1 (collagen type V alpha 1 chain): ExTRI2; PMID 33937021
- MIP (major intrinsic protein of lens fiber): ExTRI2; PMID 20506188
- NFIX (nuclear factor I X): ExTRI2; PMID 38187542
- PITX1 (paired like homeodomain 1): ExTRI2; PMID 38187542
- ARHGEF4 (Rho guanine nucleotide exchange factor 4): ExTRI2; PMID 19628279
- RASSF2 (Ras association domain family member 2): ExTRI2; PMID 32029705
- PTPN21 (protein tyrosine phosphatase non-receptor type 21): ExTRI2; PMID 33189780
- PEBP1 (phosphatidylethanolamine binding protein 1): ExTRI2; PMID 16105753
- ADRA1A (adrenoceptor alpha 1A): ExTRI2; PMID 35964682
- ST8SIA1 (ST8 alpha-N-acetyl-neuraminide alpha-2,8-sialyltransferase 1): ExTRI2; PMID 35168327
- TP63 (tumor protein p63): ExTRI2; PMID 38187542
- SOX2 (SRY-box transcription factor 2): ExTRI2; PMID 38187542
- PIP4K2A (phosphatidylinositol-5-phosphate 4-kinase type 2 alpha): ExTRI2; PMID 29923177
- DLX2 (distal-less homeobox 2): ExTRI2; PMID 38187542
- PRKACB (protein kinase cAMP-activated catalytic subunit beta): ExTRI2; PMID 29069738
- NHERF1 (NHERF family PDZ scaffold protein 1): ExTRI2; PMID 14608357
- PDLIM7 (PDZ and LIM domain 7): ExTRI2; PMID 7983717
- TCF4 (transcription factor 4): ExTRI2; PMID 10429301, 30709863
- EVI5 (ecotropic viral integration site 5): ExTRI2; PMID 20008790
- TBX1 (T-box transcription factor 1): ExTRI2; PMID 38187542
- BLCAP (BLCAP apoptosis inducing factor): ExTRI2; PMID 35574370
- ST3GAL2 (ST3 beta-galactoside alpha-2,3-sialyltransferase 2): ExTRI2; PMID 35168327
- RAD21 (RAD21 cohesin complex component): ExTRI2; PMID 23205091
- BRCA1 (BRCA1 DNA repair associated): ExTRI2; PMID 37785017, 37391485
- HK1 (hexokinase 1): ExTRI2; PMID 34021267
- EP300 (EP300 lysine acetyltransferase): ExTRI2; PMID 25928846
- TSPAN7 (tetraspanin 7): ExTRI2; PMID 16652140
- PECAM1 (platelet and endothelial cell adhesion molecule 1): ExTRI2; PMID 31635436
- SLC22A5 (solute carrier family 22 member 5): ExTRI2; PMID 18328148
- MIR206 (microRNA 206): ExTRI2; PMID 22541669
- CBLB (Cbl proto-oncogene B): ExTRI2; PMID 37576155
- IFNGR2 (interferon gamma receptor 2): ExTRI2; PMID 36321611
- FNDC3B (fibronectin type III domain containing 3B): ExTRI2; PMID 33950983
- PITX2 (paired like homeodomain 2): ExTRI2; PMID 38187542
- NAT9 (N-acetyltransferase 9): ExTRI2; PMID 14608357, 21166663
- TET2 (tet methylcytosine dioxygenase 2): ExTRI2; PMID 37406166
- ARHGAP10 (Rho GTPase activating protein 10): DoRothEA_A
- CARD14 (caspase recruitment domain family member 14): ExTRI2; PMID 15654961
- IGFBP4 (insulin like growth factor binding protein 4): ExTRI2; PMID 37416873, 36993295
- SLC2A1 (solute carrier family 2 member 1): ExTRI2; PMID 34021267
- ZNF536 (zinc finger protein 536): ExTRI2; PMID 38187542
- PIEZO2 (piezo type mechanosensitive ion channel component 2): ExTRI2; PMID 23325226
- GAPDH (glyceraldehyde-3-phosphate dehydrogenase): ExTRI2; PMID 19328795
- STMN3 (stathmin 3): ExTRI2; PMID 32156779
- ADA (adenosine deaminase): ExTRI2; PMID 16338472, 24741640
- BIK (BCL2 interacting killer): ExTRI2; PMID 36232714
- TYROBP (transmembrane immune signaling adaptor TYROBP): ExTRI2; PMID 25928846
- ID3 (inhibitor of DNA binding 3): ExTRI2; PMID 38187542
- AQP5 (aquaporin 5): ExTRI2; PMID 28877240
- SERPINH1 (serpin family H member 1): ExTRI2; PMID 32156779
- OPRM1 (opioid receptor mu 1): ExTRI2; PMID 16446141
- CD7 (CD7 molecule): ExTRI2; PMID 26185316
- FUT8 (fucosyltransferase 8): ExTRI2; PMID 32128391
- EZH2 (enhancer of zeste 2 polycomb repressive complex 2 subunit): ExTRI2; PMID 20025723, 31964915
- NFKB1 (nuclear factor kappa B subunit 1): ExTRI2, TRRUST, DoRothEA_A; PMID 19686049, 35655614
- PTEN (phosphatase and tensin homolog): ExTRI2; PMID 23223432
- ARID5B (AT-rich interaction domain 5B): ExTRI2; PMID 35575404
- GINS1 (GINS complex subunit 1): ExTRI2; PMID 19285009
- IGHE (immunoglobulin heavy constant epsilon): ExTRI2; PMID 17079875
- NKX2-3 (NK2 homeobox 3): ExTRI2; PMID 38187542
- PTP4A3 (protein tyrosine phosphatase 4A3): ExTRI2; PMID 28063378
- REXO2 (RNA exonuclease 2): ExTRI2; PMID 34088969
- RASGRF1 (Ras protein specific guanine nucleotide releasing factor 1): ExTRI2; PMID 19628279
- KMT2A (lysine methyltransferase 2A): ExTRI2; PMID 16990610
- H2AX (H2A.X variant histone): ExTRI2; PMID 37785017
- RAD51 (RAD51 recombinase): ExTRI2; PMID 37785017
- CD274 (CD274 molecule): ExTRI2; PMID 37785017, 37801076
- ASTN1 (astrotactin 1): ExTRI2; PMID 27650541
- LCP2 (lymphocyte cytosolic protein 2): DoRothEA_A; PMID 20019798
- ADIPOQ (adiponectin, C1Q and collagen domain containing): ExTRI2; PMID 35740337
- CLIP1 (CAP-Gly domain containing linker protein 1): ExTRI2; PMID 16191436
- CHD1 (chromodomain helicase DNA binding protein 1): ExTRI2; PMID 25879624
- ANPEP (alanyl aminopeptidase, membrane): ExTRI2; PMID 26185316
- EN2 (engrailed homeobox 2): ExTRI2; PMID 33189780
- ADM (adrenomedullin): ExTRI2; PMID 37576155
- MGAT3 (beta-1,4-mannosyl-glycoprotein 4-beta-N-acetylglucosaminyltransferase): ExTRI2; PMID 32128391
- SELE (selectin E): ExTRI2; PMID 17532767
- ATM (ATM serine/threonine kinase): ExTRI2; PMID 37785017
- IBSP (integrin binding sialoprotein): ExTRI2; PMID 11283267
- TIMP3 (TIMP metallopeptidase inhibitor 3): ExTRI2; PMID 36499314
- SLC7A5 (solute carrier family 7 member 5): ExTRI2; PMID 25861270
- AIM2 (absent in melanoma 2): ExTRI2; PMID 33505023
- GRHL3 (grainyhead like transcription factor 3): ExTRI2; PMID 38187542
- FOXA1 (forkhead box A1): ExTRI2; PMID 25415051
- NRP1 (neuropilin 1): ExTRI2; PMID 22052678
- PRKCB (protein kinase C beta): ExTRI2, HTRI, DoRothEA_A; PMID 14561740
- HMGA2 (high mobility group AT-hook 2): ExTRI2; PMID 25150295, 30709863
- CXCR1 (C-X-C motif chemokine receptor 1): ExTRI2; PMID 32172543, 29457550
- HAP1 (huntingtin associated protein 1): ExTRI2; PMID 33189780
- RSPO3 (R-spondin 3): ExTRI2, Pavlidis2021; PMID 26735887
- GPRC5B (G protein-coupled receptor class C group 5 member B): ExTRI2; PMID 33189780
- MMP3 (matrix metallopeptidase 3): ExTRI2; PMID 25083921
- PRR5L (proline rich 5 like): DoRothEA_A; PMID 20019798
- PRG2 (proteoglycan 2, pro eosinophil major basic protein): ExTRI2; PMID 16652140
- FXYD2 (FXYD domain containing ion transport regulator 2): ExTRI2; PMID 22253804
- HIVEP3 (HIVEP zinc finger 3): DoRothEA_A
- GPX1 (glutathione peroxidase 1): ExTRI2; PMID 38092960
- MR1 (major histocompatibility complex, class I-related): ExTRI2; PMID 35114276
- CCR4 (C-C motif chemokine receptor 4): ExTRI2; PMID 32172543, 29457550
- CNST (consortin, connexin sorting protein): ExTRI2; PMID 35662693
- VHL (von Hippel-Lindau tumor suppressor): ExTRI2; PMID 33189780
- NFE2L2 (NFE2 like bZIP transcription factor 2): ExTRI2; PMID 37785017
- SOX4 (SRY-box transcription factor 4): ExTRI2; PMID 28724437
- METTL14 (methyltransferase 14, N6-adenosine-methyltransferase non-catalytic subunit): ExTRI2; PMID 31429529
- MIRLET7A2 (microRNA let-7a-2): ExTRI2; PMID 36788336
- HSPA1A (heat shock protein family A (Hsp70) member 1A): ExTRI2; PMID 19321859
- RELA (RELA proto-oncogene, NF-kB subunit): TRRUST; PMID 19686049
- TRPA1 (transient receptor potential cation channel subfamily A member 1): ExTRI2; PMID 34440820
- PDCD6IP (programmed cell death 6 interacting protein): ExTRI2; PMID 37785017
- RHOB (ras homolog family member B): ExTRI2; PMID 29472719
- COL10A1 (collagen type X alpha 1 chain): ExTRI2; PMID 36636224
- JUND (JunD proto-oncogene, AP-1 transcription factor subunit): ExTRI2; PMID 25273558
- PHF6 (PHD finger protein 6): ExTRI2; PMID 37406166
- ILF3 (interleukin enhancer binding factor 3): ExTRI2; PMID 35591830
- TXK (TXK tyrosine kinase): ExTRI2; PMID 10455134
- ASCL1 (achaete-scute family bHLH transcription factor 1): ExTRI2; PMID 15728845
- METTL3 (methyltransferase 3, N6-adenosine-methyltransferase complex catalytic subunit): ExTRI2; PMID 31429529
- DUSP16 (dual specificity phosphatase 16): ExTRI2; PMID 19826043
- RAB31 (RAB31, member RAS oncogene family): ExTRI2; PMID 35839075
- TSPAN32 (tetraspanin 32): ExTRI2; PMID 11396961
- RNF41 (ring finger protein 41): ExTRI2; PMID 11358394
- LAPTM5 (lysosomal protein transmembrane 5): ExTRI2; PMID 25928846
- ZBTB16 (zinc finger and BTB domain containing 16): ExTRI2; PMID 29038474, 29192205
- GFRA2 (GDNF family receptor alpha 2): ExTRI2; PMID 22216140
- CD33 (CD33 molecule): ExTRI2; PMID 27587249
- GFI1B (growth factor independent 1B transcriptional repressor): ExTRI2; PMID 22668850
- ITGA6 (integrin subunit alpha 6): ExTRI2; PMID 28926098
- BCOR (BCL6 corepressor): ExTRI2; PMID 37406166, 31964915

Regulator: RUNX1 (RUNX family transcription factor 1)
